borrelidin
Mus musculus, Comparative Toxicogenomics Database, MeSH C005066

Effects on cell and tissue processes:
- borrelidin results in decreased angiogenesis, in Cell Line, Tumor (PMID 10757446)
